Linuron (part 2 of 2)
Rattus norvegicus, Comparative Toxicogenomics Database, MeSH D008044

- [Dibutyl Phthalate co-treated with Diethylhexyl Phthalate co-treated with vinclozolin co-treated with prochloraz co-treated with procymidone co-treated with Linuron co-treated with epoxiconazole co-treated with Dichlorodiphenyl Dichloroethylene] results in increased expression of MAGI2 mRNA (PMID 25607892)
- [Dibutyl Phthalate co-treated with Diethylhexyl Phthalate co-treated with vinclozolin co-treated with prochloraz co-treated with procymidone co-treated with Linuron co-treated with epoxiconazole co-treated with Dichlorodiphenyl Dichloroethylene] results in increased expression of MDGA2 mRNA (PMID 25607892)
- [Dibutyl Phthalate co-treated with Diethylhexyl Phthalate co-treated with vinclozolin co-treated with prochloraz co-treated with procymidone co-treated with Linuron co-treated with epoxiconazole co-treated with Dichlorodiphenyl Dichloroethylene] results in decreased expression of NF1 mRNA (PMID 25607892)
- [Dibutyl Phthalate co-treated with Diethylhexyl Phthalate co-treated with vinclozolin co-treated with prochloraz co-treated with procymidone co-treated with Linuron co-treated with epoxiconazole co-treated with Dichlorodiphenyl Dichloroethylene] results in decreased expression of NLGN1 mRNA (PMID 25607892)
- [Dibutyl Phthalate co-treated with Diethylhexyl Phthalate co-treated with vinclozolin co-treated with prochloraz co-treated with procymidone co-treated with Linuron co-treated with epoxiconazole co-treated with Dichlorodiphenyl Dichloroethylene] affects the expression of NOTCH2 mRNA (PMID 25607892)
- [Dibutyl Phthalate co-treated with Diethylhexyl Phthalate co-treated with vinclozolin co-treated with prochloraz co-treated with procymidone co-treated with Linuron co-treated with epoxiconazole co-treated with Dichlorodiphenyl Dichloroethylene] results in increased expression of NOTCH3 mRNA (PMID 25607892)
- [Dibutyl Phthalate co-treated with Diethylhexyl Phthalate co-treated with vinclozolin co-treated with prochloraz co-treated with procymidone co-treated with Linuron co-treated with epoxiconazole co-treated with Dichlorodiphenyl Dichloroethylene] results in decreased expression of NOTCH4 mRNA (PMID 25607892)
- [Plasticizers co-treated with Fungicides, Industrial co-treated with Linuron co-treated with enzacamene co-treated with octylmethoxycinnamate co-treated with Dichlorodiphenyl Dichloroethylene co-treated with butylparaben co-treated with Acetaminophen] results in decreased expression of NR3C1 mRNA (PMID 34383603)
- [Dibutyl Phthalate co-treated with Diethylhexyl Phthalate co-treated with vinclozolin co-treated with prochloraz co-treated with procymidone co-treated with Linuron co-treated with epoxiconazole co-treated with Dichlorodiphenyl Dichloroethylene] results in increased expression of NRCAM mRNA (PMID 25607892)
- [Dibutyl Phthalate co-treated with Diethylhexyl Phthalate co-treated with vinclozolin co-treated with prochloraz co-treated with procymidone co-treated with Linuron co-treated with epoxiconazole co-treated with Dichlorodiphenyl Dichloroethylene] results in decreased expression of NRG1 mRNA (PMID 25607892)
- [Dibutyl Phthalate co-treated with Diethylhexyl Phthalate co-treated with vinclozolin co-treated with prochloraz co-treated with procymidone co-treated with Linuron co-treated with epoxiconazole co-treated with Dichlorodiphenyl Dichloroethylene] results in increased expression of NRG1 mRNA (PMID 25607892)
- [Dibutyl Phthalate co-treated with Diethylhexyl Phthalate co-treated with vinclozolin co-treated with prochloraz co-treated with procymidone co-treated with Linuron co-treated with epoxiconazole co-treated with Dichlorodiphenyl Dichloroethylene] results in increased expression of NRXN1 mRNA (PMID 25607892)
- [Dibutyl Phthalate co-treated with Diethylhexyl Phthalate co-treated with vinclozolin co-treated with prochloraz co-treated with procymidone co-treated with Linuron co-treated with epoxiconazole co-treated with Dichlorodiphenyl Dichloroethylene] results in decreased expression of NRXN2 mRNA (PMID 25607892)
- [Dibutyl Phthalate co-treated with Diethylhexyl Phthalate co-treated with vinclozolin co-treated with prochloraz co-treated with procymidone co-treated with Linuron co-treated with epoxiconazole co-treated with Dichlorodiphenyl Dichloroethylene] results in decreased expression of NTRK2 mRNA (PMID 25607892)
- [Plasticizers co-treated with Fungicides, Industrial co-treated with Linuron co-treated with enzacamene co-treated with octylmethoxycinnamate co-treated with Dichlorodiphenyl Dichloroethylene co-treated with butylparaben co-treated with Acetaminophen] results in decreased expression of OXT mRNA (PMID 34383603)
- [Dibutyl Phthalate co-treated with Diethylhexyl Phthalate co-treated with vinclozolin co-treated with prochloraz co-treated with procymidone co-treated with Linuron co-treated with epoxiconazole co-treated with Dichlorodiphenyl Dichloroethylene] results in decreased expression of PGR mRNA (PMID 25607892)
- [Plasticizers co-treated with Fungicides, Industrial co-treated with Linuron co-treated with enzacamene co-treated with octylmethoxycinnamate co-treated with Dichlorodiphenyl Dichloroethylene co-treated with butylparaben co-treated with Acetaminophen] affects the expression of POMC mRNA (PMID 34383603)
- [Plasticizers co-treated with Fungicides, Industrial co-treated with Linuron co-treated with enzacamene co-treated with octylmethoxycinnamate co-treated with Dichlorodiphenyl Dichloroethylene co-treated with butylparaben co-treated with Acetaminophen] results in decreased expression of PPP1R1B mRNA (PMID 34383603)
- [Dibutyl Phthalate co-treated with Diethylhexyl Phthalate co-treated with vinclozolin co-treated with prochloraz co-treated with procymidone co-treated with Linuron co-treated with epoxiconazole co-treated with Dichlorodiphenyl Dichloroethylene] results in decreased expression of PRKN mRNA (PMID 25607892)
- [Dibutyl Phthalate co-treated with Diethylhexyl Phthalate co-treated with vinclozolin co-treated with prochloraz co-treated with procymidone co-treated with Linuron co-treated with epoxiconazole co-treated with Dichlorodiphenyl Dichloroethylene] results in increased expression of RELN mRNA (PMID 25607892)
- [Dibutyl Phthalate co-treated with Diethylhexyl Phthalate co-treated with vinclozolin co-treated with prochloraz co-treated with procymidone co-treated with Linuron co-treated with epoxiconazole co-treated with Dichlorodiphenyl Dichloroethylene] results in decreased expression of ROBO1 mRNA (PMID 25607892)
- [Dibutyl Phthalate co-treated with Diethylhexyl Phthalate co-treated with vinclozolin co-treated with prochloraz co-treated with procymidone co-treated with Linuron co-treated with epoxiconazole co-treated with Dichlorodiphenyl Dichloroethylene] results in decreased expression of RXRA mRNA (PMID 25607892)
- [Dibutyl Phthalate co-treated with Diethylhexyl Phthalate co-treated with vinclozolin co-treated with prochloraz co-treated with procymidone co-treated with Linuron co-treated with epoxiconazole co-treated with Dichlorodiphenyl Dichloroethylene] results in decreased expression of SHANK2 mRNA (PMID 25607892)
- [Dibutyl Phthalate co-treated with Diethylhexyl Phthalate co-treated with vinclozolin co-treated with prochloraz co-treated with procymidone co-treated with Linuron co-treated with epoxiconazole co-treated with Dichlorodiphenyl Dichloroethylene] results in decreased expression of SLC1A2 mRNA (PMID 25607892)
- [Dibutyl Phthalate co-treated with Diethylhexyl Phthalate co-treated with vinclozolin co-treated with prochloraz co-treated with procymidone co-treated with Linuron co-treated with epoxiconazole co-treated with Dichlorodiphenyl Dichloroethylene] results in decreased expression of SLC1A6 mRNA (PMID 25607892)
- [Dibutyl Phthalate co-treated with Diethylhexyl Phthalate co-treated with vinclozolin co-treated with prochloraz co-treated with procymidone co-treated with Linuron co-treated with epoxiconazole co-treated with Dichlorodiphenyl Dichloroethylene] results in decreased expression of SLIT1 mRNA (PMID 25607892)
- [Dibutyl Phthalate co-treated with Diethylhexyl Phthalate co-treated with vinclozolin co-treated with prochloraz co-treated with procymidone co-treated with Linuron co-treated with epoxiconazole co-treated with Dichlorodiphenyl Dichloroethylene] results in decreased expression of SPTBN2 mRNA (PMID 25607892)
- [Dibutyl Phthalate co-treated with Diethylhexyl Phthalate co-treated with vinclozolin co-treated with prochloraz co-treated with procymidone co-treated with Linuron co-treated with epoxiconazole co-treated with Dichlorodiphenyl Dichloroethylene] results in increased expression of STMN2 mRNA (PMID 25607892)
- [Dibutyl Phthalate co-treated with Diethylhexyl Phthalate co-treated with vinclozolin co-treated with prochloraz co-treated with procymidone co-treated with Linuron co-treated with epoxiconazole co-treated with Dichlorodiphenyl Dichloroethylene] results in decreased expression of STS mRNA (PMID 25607892)
- [Dibutyl Phthalate co-treated with Diethylhexyl Phthalate co-treated with vinclozolin co-treated with prochloraz co-treated with procymidone co-treated with Linuron co-treated with epoxiconazole co-treated with Dichlorodiphenyl Dichloroethylene] results in increased expression of STXBP1 mRNA (PMID 25607892)
- [Dibutyl Phthalate co-treated with Diethylhexyl Phthalate co-treated with vinclozolin co-treated with prochloraz co-treated with procymidone co-treated with Linuron co-treated with epoxiconazole co-treated with Dichlorodiphenyl Dichloroethylene] results in increased expression of SYNGAP1 mRNA (PMID 25607892)
- [Dibutyl Phthalate co-treated with Diethylhexyl Phthalate co-treated with vinclozolin co-treated with prochloraz co-treated with procymidone co-treated with Linuron co-treated with epoxiconazole co-treated with Dichlorodiphenyl Dichloroethylene] affects the expression of SYP mRNA (PMID 25607892)
- [Dibutyl Phthalate co-treated with Diethylhexyl Phthalate co-treated with vinclozolin co-treated with prochloraz co-treated with procymidone co-treated with Linuron co-treated with epoxiconazole co-treated with Dichlorodiphenyl Dichloroethylene] results in increased expression of TGFB1 mRNA (PMID 25607892)
- [Plasticizers co-treated with Fungicides, Industrial co-treated with Linuron co-treated with enzacamene co-treated with octylmethoxycinnamate co-treated with Dichlorodiphenyl Dichloroethylene co-treated with butylparaben co-treated with Acetaminophen] results in decreased expression of TH mRNA (PMID 34383603)
- [Dibutyl Phthalate co-treated with Diethylhexyl Phthalate co-treated with vinclozolin co-treated with prochloraz co-treated with procymidone co-treated with Linuron co-treated with epoxiconazole co-treated with Dichlorodiphenyl Dichloroethylene] results in increased expression of TSC2 mRNA (PMID 25607892)
- [Dibutyl Phthalate co-treated with Diethylhexyl Phthalate co-treated with vinclozolin co-treated with prochloraz co-treated with procymidone co-treated with Linuron co-treated with epoxiconazole co-treated with Dichlorodiphenyl Dichloroethylene] results in decreased expression of UNC5B mRNA (PMID 25607892)

Effects on cell and tissue processes:
- [[Plasticizers co-treated with Fungicides, Industrial co-treated with Linuron co-treated with enzacamene co-treated with octylmethoxycinnamate co-treated with Dichlorodiphenyl Dichloroethylene co-treated with butylparaben co-treated with Acetaminophen] affects ovarian follicle development] which results in decreased antral ovarian follicle growth, in Ovarian Follicle (PMID 34383603)
- [[Plasticizers co-treated with Fungicides, Industrial co-treated with Linuron co-treated with enzacamene co-treated with octylmethoxycinnamate co-treated with Dichlorodiphenyl Dichloroethylene co-treated with butylparaben co-treated with Acetaminophen] affects estrous cycle] which results in decreased diestrus, in Ovary (PMID 34383603)
- [Plasticizers co-treated with Fungicides, Industrial co-treated with Linuron co-treated with enzacamene co-treated with octylmethoxycinnamate co-treated with Dichlorodiphenyl Dichloroethylene co-treated with butylparaben co-treated with Acetaminophen] affects estrous cycle, in Ovary (PMID 34383603)
- [[Plasticizers co-treated with Fungicides, Industrial co-treated with Linuron co-treated with enzacamene co-treated with octylmethoxycinnamate co-treated with Dichlorodiphenyl Dichloroethylene co-treated with butylparaben co-treated with Acetaminophen] affects estrous cycle] which results in decreased proestrus, in Ovary (PMID 34383603)
- [[Plasticizers co-treated with Fungicides, Industrial co-treated with Linuron co-treated with enzacamene co-treated with octylmethoxycinnamate co-treated with Dichlorodiphenyl Dichloroethylene co-treated with butylparaben co-treated with Acetaminophen] affects estrous cycle] which results in increased estrus, in Ovary (PMID 34383603)
- [[Plasticizers co-treated with Fungicides, Industrial co-treated with Linuron co-treated with enzacamene co-treated with octylmethoxycinnamate co-treated with Dichlorodiphenyl Dichloroethylene co-treated with butylparaben co-treated with Acetaminophen] affects ovarian follicle development] which results in increased female germ-line cyst formation, in Ovarian Follicle (PMID 34383603)
- [[Plasticizers co-treated with Fungicides, Industrial co-treated with Linuron co-treated with enzacamene co-treated with octylmethoxycinnamate co-treated with Dichlorodiphenyl Dichloroethylene co-treated with butylparaben co-treated with Acetaminophen] affects ovarian follicle development] which results in increased germ cell development, in Ovarian Follicle (PMID 34383603)
- [Plasticizers co-treated with Fungicides, Industrial co-treated with Linuron co-treated with enzacamene co-treated with octylmethoxycinnamate co-treated with Dichlorodiphenyl Dichloroethylene co-treated with butylparaben co-treated with Acetaminophen] affects H3K27me3 modified histone binding, in Chromatin (PMID 34383603)
- [[Plasticizers co-treated with Fungicides, Industrial co-treated with Linuron co-treated with enzacamene co-treated with octylmethoxycinnamate co-treated with Dichlorodiphenyl Dichloroethylene co-treated with butylparaben co-treated with Acetaminophen] affects H3K27me3 modified histone binding] which affects the expression of CRH mRNA, in Chromatin (PMID 34383603)
- [[Plasticizers co-treated with Fungicides, Industrial co-treated with Linuron co-treated with enzacamene co-treated with octylmethoxycinnamate co-treated with Dichlorodiphenyl Dichloroethylene co-treated with butylparaben co-treated with Acetaminophen] affects H3K27me3 modified histone binding] which results in decreased expression of KISS1 mRNA, in Chromatin (PMID 34383603)
- [[Plasticizers co-treated with Fungicides, Industrial co-treated with Linuron co-treated with enzacamene co-treated with octylmethoxycinnamate co-treated with Dichlorodiphenyl Dichloroethylene co-treated with butylparaben co-treated with Acetaminophen] affects H3K27me3 modified histone binding] which results in decreased expression of NR3C1 mRNA, in Chromatin (PMID 34383603)
- [[Plasticizers co-treated with Fungicides, Industrial co-treated with Linuron co-treated with enzacamene co-treated with octylmethoxycinnamate co-treated with Dichlorodiphenyl Dichloroethylene co-treated with butylparaben co-treated with Acetaminophen] affects H3K27me3 modified histone binding] which results in decreased expression of TH mRNA, in Chromatin (PMID 34383603)
- [Plasticizers co-treated with Fungicides, Industrial co-treated with Linuron co-treated with enzacamene co-treated with octylmethoxycinnamate co-treated with Dichlorodiphenyl Dichloroethylene co-treated with butylparaben co-treated with Acetaminophen] affects histone H3-K27 trimethylation, in Chromatin (PMID 34383603)
- [Plasticizers co-treated with Fungicides, Industrial co-treated with Linuron co-treated with enzacamene co-treated with octylmethoxycinnamate co-treated with Dichlorodiphenyl Dichloroethylene co-treated with butylparaben co-treated with Acetaminophen] affects histone H3-K4 trimethylation, in Chromatin (PMID 34383603)
- [Plasticizers co-treated with Fungicides, Industrial co-treated with Linuron co-treated with enzacamene co-treated with octylmethoxycinnamate co-treated with Dichlorodiphenyl Dichloroethylene co-treated with butylparaben co-treated with Acetaminophen] affects histone H3-K9 acetylation, in Chromatin (PMID 34383603)
- Linuron results in decreased Leydig cell differentiation, in Testis (PMID 28007637)
- [Plasticizers co-treated with Fungicides, Industrial co-treated with Linuron co-treated with enzacamene co-treated with octylmethoxycinnamate co-treated with Dichlorodiphenyl Dichloroethylene co-treated with butylparaben co-treated with Acetaminophen] affects lysine-acetylated histone binding, in Chromatin (PMID 34383603)
- [[Plasticizers co-treated with Fungicides, Industrial co-treated with Linuron co-treated with enzacamene co-treated with octylmethoxycinnamate co-treated with Dichlorodiphenyl Dichloroethylene co-treated with butylparaben co-treated with Acetaminophen] affects lysine-acetylated histone binding] which results in decreased expression of ESR1 mRNA, in Chromatin (PMID 34383603)
- [[Plasticizers co-treated with Fungicides, Industrial co-treated with Linuron co-treated with enzacamene co-treated with octylmethoxycinnamate co-treated with Dichlorodiphenyl Dichloroethylene co-treated with butylparaben co-treated with Acetaminophen] affects lysine-acetylated histone binding] which results in decreased expression of NR3C1 mRNA, in Chromatin (PMID 34383603)
- [Plasticizers co-treated with Fungicides, Industrial co-treated with Linuron co-treated with enzacamene co-treated with octylmethoxycinnamate co-treated with Dichlorodiphenyl Dichloroethylene co-treated with butylparaben co-treated with Acetaminophen] affects maternal behavior (PMID 34383603)
- [Plasticizers co-treated with Fungicides, Industrial co-treated with Linuron co-treated with enzacamene co-treated with octylmethoxycinnamate co-treated with Dichlorodiphenyl Dichloroethylene co-treated with butylparaben co-treated with Acetaminophen] affects methylated histone binding, in Chromatin (PMID 34383603)
- [[Plasticizers co-treated with Fungicides, Industrial co-treated with Linuron co-treated with enzacamene co-treated with octylmethoxycinnamate co-treated with Dichlorodiphenyl Dichloroethylene co-treated with butylparaben co-treated with Acetaminophen] affects methylated histone binding] which affects the expression of POMC mRNA, in Chromatin (PMID 34383603)
- [[Plasticizers co-treated with Fungicides, Industrial co-treated with Linuron co-treated with enzacamene co-treated with octylmethoxycinnamate co-treated with Dichlorodiphenyl Dichloroethylene co-treated with butylparaben co-treated with Acetaminophen] affects methylated histone binding] which results in decreased expression of NR3C1 mRNA, in Chromatin (PMID 34383603)
- [[Plasticizers co-treated with Fungicides, Industrial co-treated with Linuron co-treated with enzacamene co-treated with octylmethoxycinnamate co-treated with Dichlorodiphenyl Dichloroethylene co-treated with butylparaben co-treated with Acetaminophen] affects methylated histone binding] which results in decreased expression of OXT mRNA, in Chromatin (PMID 34383603)
- [[Plasticizers co-treated with Fungicides, Industrial co-treated with Linuron co-treated with enzacamene co-treated with octylmethoxycinnamate co-treated with Dichlorodiphenyl Dichloroethylene co-treated with butylparaben co-treated with Acetaminophen] affects methylated histone binding] which results in decreased expression of TH mRNA, in Chromatin (PMID 34383603)
- Linuron results in decreased mitochondrion organization, in Spermatogonia (PMID 28705778)
- [[Plasticizers co-treated with Fungicides, Industrial co-treated with Linuron co-treated with enzacamene co-treated with octylmethoxycinnamate co-treated with Dichlorodiphenyl Dichloroethylene co-treated with butylparaben co-treated with Acetaminophen] affects ovarian follicle development] which results in increased ovarian follicle atresia, in Ovarian Follicle (PMID 34383603)
- [Plasticizers co-treated with Fungicides, Industrial co-treated with Linuron co-treated with enzacamene co-treated with octylmethoxycinnamate co-treated with Dichlorodiphenyl Dichloroethylene co-treated with butylparaben co-treated with Acetaminophen] affects ovarian follicle development, in Ovarian Follicle (PMID 34383603)
- Linuron results in decreased spermatogenesis, in Testis (PMID 28007637)
- Linuron affects steroid metabolic process, in Plasma (PMID 36410587)
- [Linuron affects steroid metabolic process] which results in decreased abundance of Corticosterone, in Plasma (PMID 36410587)
- [Linuron affects steroid metabolic process] which results in increased abundance of Estrone, in Plasma (PMID 36410587)
- [Linuron affects steroid metabolic process] which results in increased abundance of Testosterone, in Plasma (PMID 36410587)
- Linuron affects testosterone biosynthetic process, in Fetus, Testis (PMID 33983380)
- [Linuron affects testosterone biosynthetic process] which results in decreased abundance of Testosterone, in Fetus, Testis (PMID 33983380)
- Linuron results in decreased testosterone secretion, in Serum (PMID 28007637)
